Curated chemical-gene interactions, Comparative Toxicogenomics Database
Organism: Rattus norvegicus

The compound binds to protein:
- Afp (PMID 23013281)
- Ar (PMID 14565775)

Compound: zearalenol (MeSH C029659)
